Reaction: a [glycerolipid]-lesquerolate + 2 FERRICYTOCHROME-B5 + H2O = (11Z)-icos-11-enoyl group + 2 FERROCYTOCHROME-B5 + O2
Not balanced or not checked.

The same reaction in each source database:
- ModelSEED: O2 + 2 H+ + 2 FERROCYTOCHROME-B5 + CPD-17404 = H2O + 2 FERRICYTOCHROME-B5 + CPD-17400

Names: oleoyl-CoA 12-hydroxylase; phosphatidylcholine 12-monooxygenase
EC numbers: 1.14.18.4 (phosphatidylcholine 12-monooxygenase)
Source identifiers: ModelSEED rxn41445
MetaNetX MNXR184059
